Pathway: N(7)-methylguanine-tRNA biosynthesis
Organism: Streptococcus pneumoniae serotype 19F (strain G54)

Class: tRNA modification

Member: tRNA (guanine-N(7)-)-methyltransferase, gene trmB (SPG_0497), UniProt B5E261, EC 2.1.1.33
  guanosine(46) in tRNA + S-adenosyl-L-methionine = N(7)-methylguanosine(46) in tRNA + S-adenosyl-L-homocysteine [RHEA:42708]
  Function: Catalyzes the formation of N(7)-methylguanine at position 46 (m7G46) in tRNA.
  Evidence for the pathway: by sequence model
